A biochemical reaction

[Equation]
4-Glyceollidin + [Reduced NADPH---hemoprotein reductase] + Oxygen <=> Glyceollin + [Oxidized NADPH---hemoprotein reductase] + 2 H2O

[Compounds]
* H2O (C00001, H2O)
* Oxygen (C00007, O2)
* [Reduced NADPH---hemoprotein reductase] (C03024)
* [Oxidized NADPH---hemoprotein reductase] (C03161)
* 4-Glyceollidin (C15510, C20H20O5)
* Glyceollin (C15601)

This reaction is 4-dimethylallyl-(6aS,11aS)-3,6a,9-trihydroxypterocarpan,[reduced NADPH---hemoprotein reductase]:oxygen oxidoreductase (cyclizing).
KEGG reaction R07357

[Enzymes]
* glyceollin synthase (EC 1.14.14.135)
